Glycolysis in Dictyostelium discoideum (Social amoeba)

Class: Carbohydrate degradation

Sub-pathway: D-glyceraldehyde 3-phosphate and glycerone phosphate from D-glucose
Step 2 of 4: Glucose-6-phosphate isomerase, gene gpi, UniProt Q5V9E9, EC 5.3.1.9
  alpha-D-glucose 6-phosphate = beta-D-fructose 6-phosphate [RHEA:11816]
  Location: Cytoplasm
Step 3 of 4: ATP-dependent 6-phosphofructokinase, gene pfkA, UniProt P90521, EC 2.7.1.11
  beta-D-fructose 6-phosphate + ATP = beta-D-fructose 1,6-bisphosphate + ADP + H(+) [RHEA:16109] PMID:7813455
  Cofactors: Mg(2+)
  Regulation: Allosterically activated by ADP, AMP, or fructose 2,6-bisphosphate, and allosterically inhibited by ATP or citrate.
  Location: Cytoplasm
  Evidence for the pathway: by sequence model
Step 4 of 4: Fructose-bisphosphate aldolase, gene fba, UniProt Q86A67, EC 4.1.2.13
  beta-D-fructose 1,6-bisphosphate = D-glyceraldehyde 3-phosphate + dihydroxyacetone phosphate [RHEA:14729]

Sub-pathway: D-glyceraldehyde 3-phosphate from glycerone phosphate
Step 1 of 1: Triosephosphate isomerase, gene tpiA, UniProt Q869R8, EC 5.3.1.1
  D-glyceraldehyde 3-phosphate = dihydroxyacetone phosphate [RHEA:18585]

Sub-pathway: pyruvate from D-glyceraldehyde 3-phosphate
Step 1 of 5: Glyceraldehyde-3-phosphate dehydrogenase, gene gpdA, UniProt Q94469, EC 1.2.1.12
  D-glyceraldehyde 3-phosphate + phosphate + NAD(+) = (2R)-3-phospho-glyceroyl phosphate + NADH + H(+) [RHEA:10300]
  Location: Cytoplasm
Step 2 of 5: Phosphoglycerate kinase, gene pgkA, UniProt Q9GPM4, EC 2.7.2.3
  (2R)-3-phosphoglycerate + ATP = (2R)-3-phospho-glyceroyl phosphate + ADP [RHEA:14801]
  Cofactors: Mg(2+)
  Location: Cytoplasm
  Evidence for the pathway: by similarity
Step 4 of 5: Enolase A, gene enoA, UniProt Q54RK5, EC 4.2.1.11
  (2R)-2-phosphoglycerate = phosphoenolpyruvate + H2O [RHEA:10164]
  Cofactors: Mg(2+)
  Location: Cytoplasm
Step 4 of 5: Enolase B, gene enoB, UniProt Q55F83, EC 4.2.1.11
  (2R)-2-phosphoglycerate = phosphoenolpyruvate + H2O [RHEA:10164]
  Cofactors: Mg(2+)
  Location: Cytoplasm
Step 5 of 5: Pyruvate kinase, gene pyk, UniProt Q54RF5, EC 2.7.1.40
  pyruvate + ATP = phosphoenolpyruvate + ADP + H(+) [RHEA:18157]
  Cofactors: Mg(2+), K(+)
